CD7: innate immunity interactions
Curated in InnateDB. Organism: Homo sapiens.

- LGALS1 interacts with CD7 (physical association). coimmunoprecipitation, T cell, acute lymphoblastic leukemia cell line, PMID 10490978; affinity chromatography technology, PMID 10490978